Reaction: PMF (MNXM01) [side 1] + cetylpyridinium (MNXM46200) [side 2] = PMF (MNXM01) [side 2] + cetylpyridinium (MNXM46200) [side 1]
Mass and charge balanced. Transport between compartments.
Compounds:
- PMF (MNXM01; mnx:PMF), H, charge 1, SMILES [H+]
- cetylpyridinium (MNXM46200; chebi:32914), C21H38N, charge 1, SMILES CCCCCCCCCCCCCCCC[N+]1=CC=CC=C1

The same reaction in each source database:
- MetaCyc: cetylpyridinium [inside] + H+ [outside] <=> cetylpyridinium [outside] + H+ [inside]
- ModelSEED: H+ [outside] + 1-hexadecylpyridinium [inside] = H+ [inside] + 1-hexadecylpyridinium [outside]

Names: cetylpyridinium:H+ antiport

Source identifiers: MetaCyc TRANS-RXN-368, ModelSEED rxn44905
MetaNetX MNXR185995
